Plat
Organism: Mus musculus
Protein name: Tissue-type plasminogen activator

Ligands in cell-cell communication lists:
- Fga (Fibrinogen alpha chain): listed by Ding 2016
- Serpini1 (Neuroserpin): listed by Yuzwa 2016